CLIP2 (Homo sapiens): relations recorded in Comparative Toxicogenomics Database
Gene-to-gene relations here were derived automatically, often by joining two papers through a shared chemical. They need not mean that one gene acts on the other.

CLIP2 has its expression controlled by INS [PMID 28628672].
CLIP2 has its state changed by ABCB1 [PMID 25728017, 28903495]; ALAD [PMID 16341691, 19515364, 20510440, 28903495, 30025905, 30081045]; ALDH2 [PMID 28212632, 28903495]; AQP7 [PMID 11972053, 32406909]; AQP9 [PMID 11972053, 19341753, 32406909]; AS3MT [PMID 28537708, 32406909]; BACH1 [PMID 28903495, 36096218]; CTSL [PMID 23968587, 32406909]; GCLM [PMID 25728017, 28903495]; GSTO1 [PMID 16930657, 32406909]; GSTT1 [PMID 25728017, 28903495]; HECTD4 [PMID 28212632, 28903495]; MT2A [PMID 22005883, 28903495]; MYL2 [PMID 28212632, 28903495]; PNP [PMID 12928150, 19248796, 32406909]; SLC11A2 [PMID 25483413, 28903495]; SLC4A7 [PMID 17687451, 28903495]; SLCO1B1 [PMID 16479312, 32406909]; STIM1 [PMID 24953315, 28903495]; TRPC1 [PMID 24953315, 28903495]; VDR [PMID 19515364, 20692022, 23433214, 28903495].
CLIP2 is affected by 2,3,7,8-tetrachlorodibenzodioxine [PMID 21632981]; 2-methylcholine [PMID 21179406]; 3-isobutyl-1-methyl-7H-xanthine [PMID 28628672]; 4,4'-sulfonyldiphenol [PMID 28628672]; CGP 52608 [PMID 28238834]; FR900359 [PMID 37730182]; N(alpha)-methyl-L-tryptophan [PMID 31054353]; aflatoxin B1 [PMID 27153756, 30157460]; all-trans-retinoic acid [PMID 20488242, 23724009, 33167477]; aristolochic acid A [PMID 33212167]; arsenite(3-) [PMID 32406909]; avobenzone [PMID 31016361]; azathioprine [PMID 22623647]; benzo[a]pyrene [PMID 27901495]; bisphenol A [PMID 29275510]; caffeine [PMID 35688186]; cisplatin [PMID 19561079, 27392435]; cyclosporin A [PMID 20106945, 21632981, 25562108]; dexamethasone [PMID 28628672]; diazinon [PMID 22964155]; doxorubicin [PMID 29803840]; ethylbenzene [PMID 33438815]; genistein [PMID 26865667]; gold molecular entity [PMID 34973136]; indometacin [PMID 28628672].
CLIP2 is affected by ivermectin [PMID 32959892]; lead(0) [PMID 28903495]; nickel sulfate [PMID 22714537]; niclosamide [PMID 36318118]; ochratoxin A [PMID 29098329]; paracetamol [PMID 29067470]; quercetin [PMID 21632981]; silicon dioxide [PMID 25351596, 25895662]; sunitinib [PMID 31533062]; toluene [PMID 33438815]; trichostatin A [PMID 28542535]; urethane [PMID 28818685]; xylene [PMID 33438815].
CLIP2 is in a complex with G3BP1; RORA.